Target: NPNT
Organism: Homo sapiens
Identifier: Q6UXI9
Protein name: Nephronectin

Regulation collected from pathway and interaction resources:
- AR (Androgen receptor) regulates transcription of NPNT [HTRIdb; PMID 20610535]
- FOXP3 (Forkhead box protein P3) regulates transcription of NPNT [HTRIdb; PMID 20554955]
- FREM1 (FRAS1-related extracellular matrix protein 1) induces transcription of NPNT [SIGNOR; PMID 22613833]
- KLF2 (Krueppel-like factor 2) induces transcription of NPNT [SIGNOR; PMID 23612709]
- KLF4 (Krueppel-like factor 4) induces transcription of NPNT [SIGNOR; PMID 23612709]
- TCF7L2 (Transcription factor 7-like 2) induces transcription of NPNT [GOA; PMID 21335239]
- hsa-miR-378a-3p targets the mRNA of NPNT [miRTarBase; PMID 19844573]

Intercellular roles and location: ecm, extracellular, intracellular, ligand, secreted